1-O-all-trans-retinoyl-beta-glucuronic acid (Homo sapiens): relations recorded in Recon X
These relations were computed from reaction records, so a cited paper may support only one of the underlying steps.

1-O-all-trans-retinoyl-beta-glucuronic acid is produced from UDP-alpha-D-glucuronate(3-) [PMID 1503811, 9295054, 10702251, 14704335, 15117964]; all-trans-retinoate [PMID 9295054, 15117964]; isotretinoin [PMID 1503811, 10702251, 14704335].